Regulog: BirA - Psychromonadaceae/Aeromonadales
Species: Psychromonadaceae/Aeromonadales
Database: RegPrecise 3
Biological process: Biotin biosynthesis
Effector: Biotin
Regulator family: BirA
Regulator type: Transcription factor
Regulation mode: repressor
Genomes: Moritella sp. PE36 (5 genes); Psychromonas sp. CNPT3 (5 genes); Psychromonas ingrahamii 37 (5 genes); Aeromonas hydrophila subsp. hydrophila ATCC 7966 (5 genes); Aeromonas salmonicida subsp. salmonicida A449 (5 genes); Tolumonas auensis DSM 9187 (5 genes)
Most common sites: TTGTCAATT-(16)-TGTTGACAG, AGGTCAACC-(15)-GGTTTACAA, TTGTAAACC-(15)-GGTTGACCT, CTGTCAACT-(14)-ACTTTACAA, TTGTAAAGT-(14)-AGTTGACAG, CTGTCAACT-(14)-TCTTTACAT

Regulated gene orthologs, most conserved first:
- bioA (Adenosylmethionine-8-amino-7-oxononanoate aminotransferase (EC 2.6.1.62)): 6 of 6 genomes (PE36_13022, PCNPT3_07370, Ping_1925, AHA_1488, ASA_2878, Tola_1096)
- bioB (Biotin synthase (EC 2.8.1.6)): 6 of 6 genomes (PE36_13017, PCNPT3_07375, Ping_1924, AHA_1489, ASA_2877, Tola_1097)
- bioF (8-amino-7-oxononanoate synthase (EC 2.3.1.47)): 6 of 6 genomes (PE36_13012, PCNPT3_07380, Ping_1923, AHA_1490, ASA_2876, Tola_1098)
- bioC (Biotin synthesis protein bioC): 6 of 6 genomes (PE36_13007, PCNPT3_07385, Ping_1922, AHA_1491, ASA_2875, Tola_1099)
- bioD (Dethiobiotin synthetase (EC 6.3.3.3)): 6 of 6 genomes (PE36_13002, PCNPT3_07390, Ping_1921, AHA_1492, ASA_2874, Tola_1100)
